PEDS1 (Homo sapiens): relations recorded in HumanCyc
The pairs below are inferred automatically from reactions and complexes. Any citations are for those, not for the pair itself.

PEDS1 catalyses a step that precedes the step catalysed by PLAAT1 [PMID 4150797, 24747663]; PLAAT2 [PMID 4150797, 24747663]; PLAAT3 [PMID 4150797, 24747663]; PLAAT4 [PMID 4150797, 24747663]; PLAAT5 [PMID 4150797, 24747663].